Pathway figure: Comparative transcriptome and potential antiviral signaling pathways analysis of the gills in the red swamp crayfish, Procambarus clarkii infected with White Spot Syndrome Virus (WSSV)
Paper: Comparative transcriptome and potential antiviral signaling pathways analysis of the gills in the red swamp crayfish, Procambarus clarkii infected with White Spot Syndrome Virus (WSSV). Zhi-Qiang Du, et al. Genet Mol Biol. 2017 Jan-Mar;40(1):168-180. PMC5409774, F6
Automatic matches of the figure's words to Homo sapiens gene names (unchecked): MITF, CTNNB1, TYRP1, DCT

Caption: . Significant differentially expressed genes (DEGs) identified by KEGG involved in the melanogenesis signaling pathway. Red boxes indicate significantly increased expression, green boxes indicate significantly decreased expression, and black boxes indicate unchanged expression.
